gibberellin biosynthesis V

3 reactions in ModelSEED biochemistry, ordered through shared intermediates.

1. gibberellin A20 2,3-desaturase (rxn43959): O2 + Gibberellin 20 + Donor-H2 <=> 2 H2O + Gibberellin A5 + Acceptor
2. unnamed reaction (rxn42565): O2 + 2-Oxoglutarate + Gibberellin A5 => CO2 + Succinate + GA6
3. unnamed reaction (rxn45738): O2 + 2-Oxoglutarate + Gibberellin A5 => CO2 + Succinate + Gibberellin

Classes: Gibberellin and Gibberellin Precursor Biosynthesis; Diterpenoid Biosynthesis; Plant Hormone Biosynthesis; Hormone Biosynthesis; Terpenoid Biosynthesis; Secondary Metabolite Biosynthesis

Contained in: superpathway of gibberellin biosynthesis; Gibberellin biosynthesis